# Erythroid cells
Organism: Homo sapiens
Source: UniProt tissue, tissue

Members (7):
1. ACKR1, ACSL1, CDAN1, EPOR, KLF11, PEAR1, SLC25A38